NAD salvage pathway II (PNC IV cycle)

Organisms with evidence: Escherichia coli str. K-12 substr. MG1655, Homo sapiens, Saccharomyces cerevisiae, Haemophilus influenzae, Salmonella enterica subsp. enterica serovar Typhimurium
Source: MetaCyc

Steps:
1. ammonium + ATP + nicotinate adenine dinucleotide => H+ + AMP + diphosphate + NAD+ (EC 6.3.1.5; NAD-SYNTH-NH3-RXN)
   enzyme: NAD+ synthetase, NH3-dependent [Escherichia coli], encoded by nadE (b1740); cofactors: Mg2+; inhibited by psicofuranine, AMP, ADP, 3'-deoxyadenosine, decoyinine, adenosine; located in cytosol
   follows step 5
2. ATP + nicotinate adenine dinucleotide + L-glutamine + H2O => H+ + L-glutamate + AMP + diphosphate + NAD+ (EC 6.3.5.1; NAD-SYNTH-GLN-RXN)
   enzyme: glutamine-dependent NAD(+) synthetase [Homo sapiens], encoded by NADSYN1 (Q6IA69)
   enzyme: NAD+ synthetase, glutamine dependent [Escherichia coli], encoded by nadE (b1740); located in cytosol
   enzyme: NAD synthetase (glutamine dependent), gene not recorded
   enzyme: glutamine-dependent NAD synthase, gene not recorded
   enzyme: glutamine-dependent NAD(+) synthetase [Saccharomyces cerevisiae], encoded by QNS1
   follows step 5
3. NAD+ + H2O => AMP + β-nicotinamide D-ribonucleotide + 2 H+ (EC 3.6.1.22; NADPYROPHOSPHAT-RXN)
   enzyme: NAD pyrophosphatase [Haemophilus influenzae], encoded by nadN (HI_0206); inhibited by ADP, AMP; located in periplasm (sensu Gram-negative Bacteria)
   enzyme: NAD pyrophosphatase, gene not recorded
   enzyme: NADH pyrophosphatase, gene not recorded (protein NADH pyrophosphatase 1)
   enzyme: NAD pyrophosphatase [Saccharomyces cerevisiae], encoded by NPY1
   enzyme: NAD pyrophosphatase [Salmonella enterica], encoded by pnuE; located in periplasm (sensu Gram-negative Bacteria)
   follows step 1
4. β-nicotinamide D-ribonucleotide + H2O => ammonium + β-nicotinate D-ribonucleotide (EC 3.5.1.42; NMNAMIDOHYDRO-RXN)
   enzyme: NMN amidohydrolase [Escherichia coli], encoded by pncC (b2700); located in cytosol
5. β-nicotinate D-ribonucleotide + ATP + H+ => nicotinate adenine dinucleotide + diphosphate (EC 2.7.7.18; NICONUCADENYLYLTRAN-RXN)
   enzyme: nicotinamide mononucleotide adenylyltransferase [Homo sapiens], encoded by NMNAT3 (FKSG76), NMNAT2 (Q9BZQ4), NMNAT1 (Q9HAN9)
   enzyme: nicotinate mononucleotide adenylyltransferase, gene not recorded
   enzyme: nicotinate nucleotide adenylyltransferase [Saccharomyces cerevisiae], encoded by NMA2 (YGR010W)
   enzyme: nicotinate nucleotide adenylyltransferase [Saccharomyces cerevisiae], encoded by NMA1 (YLR328W); activated by Ni2+; inhibited by Hg2+
   enzyme: nicotinate-mononucleotide adenylyltransferase [Escherichia coli], encoded by nadD (b0639); cofactors: Mg2+; activated by K+; located in cytosol

Genes (13): nadE, NADSYN1, QNS1, nadN, NPY1, pnuE, pncC, NMNAT3, NMNAT2, NMA2, NMNAT1, NMA1, nadD

Identifier: PWY-7761
Pathway class: NAD Biosynthesis
Expected taxonomic range: Bacteria
